# CAST (calpastatin)

Organism: Homo sapiens
Source: PhosphoSitePlus regulatory sites

Modified sites with a known effect (2):
- S133 phosphorylation: DKKKEKKsLTPAVPV | domain Calpain_inhib | function: enzymatic activity, inhibited | note: inhibits calpain activity | PMID 36984009
- S655 phosphorylation: QDPIDALsGDLDSCP | function: activity, induced | PMID 29581866

Protein type: Inhibitor
UniProt: P20810
